Causal activity model. Organism: Homo sapiens.

1. signaling receptor complex adaptor activity, enabled by G-protein beta/gamma-subunit complex (made of GNB3, GNG13) [sequence similarity: GO_REF:0000024]
   input: GRM6 [GO_REF:0000024]; GNAO1 [GO_REF:0000024]
   occurs in: plasma membrane (part of dendrite terminus (part of ON-bipolar cell)) [GO_REF:0000024]
   part of: G protein-coupled glutamate receptor signaling pathway (part of visual perception) [GO_REF:0000024]
   directly positively regulates (+) step 2 (GRM6 G protein-coupled glutamate receptor activity) [sequence similarity: GO_REF:0000024]

2. G protein-coupled glutamate receptor activity, enabled by GRM6 [direct assay: PMID 9407094]
   occurs in: plasma membrane (part of dendrite terminus (part of ON-bipolar cell)) [GO_REF:0000024]
   part of: G protein-coupled glutamate receptor signaling pathway (part of visual perception) [PMID 9407094]
   small-molecule activator (+): L-glutamate(1-) (located in synaptic cleft)
   directly positively regulates (+) step 3 (GNAO1 G protein activity) [direct assay: PMID 9407094]

3. G protein activity, enabled by GNAO1 [sequence similarity: GO_REF:0000024]
   occurs in: plasma membrane (part of dendrite terminus (part of ON-bipolar cell)) [GO_REF:0000024]
   part of: G protein-coupled glutamate receptor signaling pathway [GO_REF:0000024]
   directly negatively regulates (-) step 5 (TRPM1 monoatomic cation channel activity) [sequence similarity: GO_REF:0000024, PMID 26883481]

4. ion channel regulator activity, enabled by G-protein beta/gamma-subunit complex (made of GNB3, GNG13) [sequence similarity: GO_REF:0000024]
   input: TRPM1 [GO_REF:0000024]
   occurs in: plasma membrane (part of dendrite terminus (part of ON-bipolar cell)) [GO_REF:0000024]
   part of: G protein-coupled glutamate receptor signaling pathway (part of visual perception) [GO_REF:0000024]
   directly negatively regulates (-) step 5 (TRPM1 monoatomic cation channel activity) [sequence similarity: GO_REF:0000024, PMID 26883481]

5. monoatomic cation channel activity, enabled by TRPM1 [sequence similarity: GO_REF:0000024]
   occurs in: plasma membrane (part of dendrite terminus (part of ON-bipolar cell)) [GO_REF:0000024]
   part of: G protein-coupled glutamate receptor signaling pathway (part of visual perception) [GO_REF:0000024]
Other statements:
- synaptic cleft

Gene products: GNAO1, GNB3, GNG13, GRM6, TRPM1

Model: mGluR6-G(o)(GNAO1/GNB3/GNG13)-TRPM1 ON bipolar cascade_Visual Perception (Human)
2026-09-15: De-entangled activity context so VPE renders all causal edges. Gave Go(GNAO1), Gbeta-gamma-adaptor, TRPM1, and Gbeta-gamma-channel-regulator activities their own plasma membrane + GO:0007216 + GO:0007601 instances (previously all five activities shared one plasma-membrane and one pathway instance, which collapsed them in VPE and hid the pos-reg/neg-reg edges). GRM6 kept on original context. Causal wiring unchanged.
Created with GO AI HUB.
claude4go build 2026-08-17; touch to trigger store/index